Text mining of the figure suggests these Homo sapiens genes: JAK2, JAK3, JAK1, TYK2, STAT6

Caption: Signal transduction via interleukin (IL)-4R complexes and mechanism of action of dupilumab. IL-4 or IL-13 binds to the receptors as shown and activates the Janus family protein kinases (JAKs). JAK activation initiates a cascade of phosphorylation leading to activation of the signal transducer and activator of transcription 6 (STAT6) signalling pathway and pro-inflammatory gene expression. Dupilumab is a monoclonal antibody that inhibits both IL-4 and IL-13 signalling by binding to the IL-4Rα subunit shared by IL-4 and IL-13 receptor complexes. IL-4Ra/γc: alpha subunit of IL-4R receptor pairing with γc chain to form a heterodimeric complex receptor and binds IL-4 exclusively; IL-13Ra1/IL-4Ra: alpha subunit of IL-4R pairing with alpha 1 subunit of IL-13 receptor to form a IL-13- and IL-4-binding heterodimeric complex. Created with BioRender.com
Paper: Biologics in severe asthma: a state-of-the-art review. Bishal Gyawali, et al. Eur Respir Rev. 2025 Jan;34(175). PMC11707604, F3
Pathway figure: Signal transduction via interleukin (IL)-4R complexes and mechanism of action of dupilumab
